MNXR206054: reaction in the MetaNetX namespace

Reaction: GDP (MNXM1103285) + D-Mannose 1-phosphate (MNXM1560677) + H(+) (MNXM1) = GDP-alpha-D-mannose (MNXM1104188) + phosphate (MNXM9)
Mass and charge balanced.
Compounds:
- GDP (MNXM1103285; chebi:58189), C10H12N5O11P2, charge -3, SMILES NC1=NC2=C(N=CN2[C@@H]2O[C@H](COP(=O)([O-])OP(=O)([O-])[O-])[C@@H](O)[C@H]2O)C(=O)N1
- D-Mannose 1-phosphate (MNXM1560677; vmhM:man1p), C6H11O9P, charge -2, SMILES O=P([O-])([O-])OC1O[C@@H](CO)[C@H](O)[C@@H](O)[C@H]1O
- H(+) (MNXM1; mnx:PROTON), H, charge 1, SMILES [H+]
- GDP-alpha-D-mannose (MNXM1104188; chebi:57527), C16H23N5O16P2, charge -2, SMILES NC1=NC2=C(N=CN2[C@@H]2O[C@H](COP(=O)([O-])OP(=O)([O-])O[C@H]3O[C@H](CO)[C@@H](O)[C@H](O)[C@@H]3O)[C@@H](O)[C@H]2O)C(=O)N1
- phosphate (MNXM9; chebi:43474), HO4P, charge -2, SMILES [H]OP(=O)([O-])[O-]

The same reaction in each source database:
- VMH MAN1PT2: h + GDP + D-Mannose 1-phosphate => hydrogenphosphate + GDP-alpha-D-mannose(2-)
